alpha-D-Man-(1->3)-alpha-D-Man-(1->3)-alpha-D-Man-(1->2)-alpha-D-Man-(1->2)-alpha-D-Man-(1->3)-alpha-D-Man-(1->3)-alpha-Man-(1->3)-alpha-D-GlcNAc-diphospho-ditrans,octacis-undecaprenol (cpd32798) in ModelSEED biochemistry

formula C105H173NO47P2, charge -2, mass 2263.448; SMILES CC(=O)N[C@H]1[C@@H](OP(=O)([O-])OP(=O)([O-])OC/C=C(/C)CC/C=C(/C)CC/C=C(/C)CC/C=C(/C)CC/C=C(/C)CC/C=C(/C)CC/C=C(/C)CC/C=C(/C)CC/C=C(\C)CC/C=C(\C)CCC=C(C)C)O[C@H](CO)[C@@H](O)[C@@H]1O[C@H]1O[C@H](CO)[C@@H](O)[C@H](O[C@H]2O[C@H](CO)[C@@H](O)[C@H](O[C@H]3O[C@H](CO)[C@@H](O)[C@H](O)[C@@H]3O[C@H]3O[C@H](CO)[C@@H](O)[C@H](O)[C@@H]3O[C@H]3O[C@H](CO)[C@@H](O)[C@H](O[C@H]4O[C@H](CO)[C@@H](O)[C@H](O[C@H]5O[C@H](CO)[C@@H](O)[C@H](O)[C@@H]5O)[C@@H]4O)[C@@H]3O)[C@@H]2O)[C@@H]1O; InChIKey PEKCGWVETOEGDP-YFNJDAGPSA-L

Synonyms: alpha-D-Man-(1->3)-alpha-D-Man-(1->3)-alpha-D-Man-(1->2)-alpha-D-Man-(1->3)-alpha-D-Man-(1->3)-alpha-D-Man-(1->3)-alpha-Man-(1->3)-alpha-D-GlcNAc-PP-Und

MetaCyc CPD-20070

Formed in:
- 4 GDP-mannose + Man3-GlcNAc-PP-undecaprenol <=> 4 GDP + 4 H+ + alpha-D-Man-(1->3)-alpha-D-Man-(1->3)-alpha-D-Man-(1->2)-alpha-D-Man-(1->2)-alpha-D-Man-(1->3)-alpha-D-Man-(1->3)-alpha-Man-(1->3)-alpha-D-GlcNAc-diphospho-ditrans,octacis-undecaprenol (rxn47878)
Consumed in:
- 4 GDP-mannose + alpha-D-Man-(1->3)-alpha-D-Man-(1->3)-alpha-D-Man-(1->2)-alpha-D-Man-(1->2)-alpha-D-Man-(1->3)-alpha-D-Man-(1->3)-alpha-Man-(1->3)-alpha-D-GlcNAc-diphospho-ditrans,octacis-undecaprenol <=> 4 GDP + 4 H+ + CPD-20071 (rxn41936, EC 2.4.1.dh)